Reaction: octanoyl-CoA + 5 NADH + 5 acetyl-CoA + 4 FADH2 + 13 H(+) = 4 FAD + (9Z)-octadecenoyl-CoA + 5 CoA + 5 NAD(+) + 5 H2O
Mass and charge balanced.
Compounds:
- octanoyl-CoA (MNXM1093479; chebi:57386), C29H46N7O17P3S, charge -4, SMILES CCCCCCCC(=O)SCCNC(=O)CCNC(=O)[C@H](O)C(C)(C)COP(=O)([O-])OP(=O)([O-])OC[C@H]1O[C@@H](N2C=NC3=C2N=CN=C3N)[C@H](O)[C@@H]1OP(=O)([O-])[O-]
- NADH (MNXM10; chebi:57945), C21H27N7O14P2, charge -2, SMILES NC(=O)C1=CN([C@@H]2O[C@H](COP(=O)([O-])OP(=O)([O-])OC[C@H]3O[C@@H](N4C=NC5=C4N=CN=C5N)[C@H](O)[C@@H]3O)[C@@H](O)[C@H]2O)C=CC1
- acetyl-CoA (MNXM1104266; chebi:57288), C23H34N7O17P3S, charge -4, SMILES CC(=O)SCCNC(=O)CCNC(=O)[C@H](O)C(C)(C)COP(=O)([O-])OP(=O)([O-])OC[C@H]1O[C@@H](N2C=NC3=C2N=CN=C3N)[C@H](O)[C@@H]1OP(=O)([O-])[O-]
- FADH2 (MNXM1105762; chebi:58307), C27H33N9O15P2, charge -2, SMILES CC1=CC2=C(C=C1C)N(C[C@H](O)[C@H](O)[C@H](O)COP(=O)([O-])OP(=O)([O-])OC[C@H]1O[C@@H](N3C=NC4=C3N=CN=C4N)[C@H](O)[C@@H]1O)C1=C(N2)C(=O)NC(=O)N1
- H(+) (MNXM1; mnx:PROTON), H, charge 1, SMILES [H+]
- FAD (MNXM1364149; chebi:57692), C27H33N9O15P2, charge 0, SMILES CC1=CC2=C(C=C1C)N(C[C@H](O)[C@H](O)[C@H](O)COP(=O)(O)OP(=O)(O)OC[C@H]1O[C@@H](N3C=NC4=C3N=CN=C4N)[C@H](O)[C@@H]1O)C1=NC(=O)NC(=O)C1=N2
- (9Z)-octadecenoyl-CoA (MNXM1364155; chebi:57387), C39H64N7O17P3S, charge -4, SMILES CCCCCCCC/C=C\CCCCCCCC(=O)SCCNC(=O)CCNC(=O)[C@H](O)C(C)(C)COP(=O)([O-])OP(=O)([O-])OC[C@H]1O[C@@H](N2C=NC3=C2N=CN=C3N)[C@H](O)[C@@H]1OP(=O)([O-])[O-]
- CoA (MNXM727276; chebi:57287), C21H32N7O16P3S, charge -4, SMILES CC(C)(COP(=O)([O-])OP(=O)([O-])OC[C@H]1O[C@@H](N2C=NC3=C2N=CN=C3N)[C@H](O)[C@@H]1OP(=O)([O-])[O-])[C@@H](O)C(=O)NCCC(=O)NCCS
- NAD(+) (MNXM8; chebi:57540), C21H26N7O14P2, charge -1, SMILES NC(=O)C1=CC=C[N+]([C@@H]2O[C@H](COP(=O)([O-])OP(=O)([O-])OC[C@H]3O[C@@H](N4C=NC5=C4N=CN=C5N)[C@H](O)[C@@H]3O)[C@@H](O)[C@H]2O)=C1
- H2O (WATER; mnx:WATER), H2O, charge 0, SMILES [H]O[H]

The same reaction in each source database:
- BiGG: 5 Acetyl-CoA + 4 Flavin adenine dinucleotide reduced + 5 H+ + 5 Nicotinamide adenine dinucleotide - reduced + Octanoyl-CoA (n-C8:0CoA) = 5 Coenzyme A + 4 Flavin adenine dinucleotide oxidized + 5 H2O H2O + 5 Nicotinamide adenine dinucleotide + Octadecenoyl-CoA (n-C18:1CoA)
- VMH: 5 Water + 5 Nicotinamide adenine dinucleotide + 5 Coenzyme A + 4 Flavin adenine dinucleotide oxidized + Octadecenoyl-CoA (n-C18:1CoA) => 5 h + 5 Nicotinamide adenine dinucleotide - reduced + 5 Acetyl-CoA + 4 Flavin adenine dinucleotide reduced + Octanoyl-CoA (n-C8:0CoA)

Names: Beta oxidation fatty acid

Source identifiers: BiGG FAOXC1811603m, VMH FAOXC1811603m
MetaNetX MNXR99317
